Pathway figure: Regulation of SUMOylation pathway
Paper: Flow signaling and atherosclerosis. Nhat-Tu Le, et al. Cell Mol Life Sci. ;74(10):1835-1858. PMC5391278, F7

Caption: Regulation of SUMOylation pathway. Protein SUMOylation is regulated by a recycling system that consists of conjugation and deconjugation pathways. SUMO conjugation to target substrates involves an enzymatic cascade that is comprised of three classes of enzymes (E1, E2, and E3). The sentrin/SUMO-specific proteases (SENPs) are responsible for the deconjugation pathway as well as the maturation process of newly synthesized SUMO protein. The primary subcellular localization of each SENP is also listed []. Reprinted from Heo, Berk, and Abe []. Modified from Woo et al. with permission of the publisher []
